Regulon: YhcF2 regulon
Organism: Bacillus clausii KSM-K16
Source: RegPrecise 3
Regulator type: Transcription factor
Size: 6 genes in 1 operons
Method: comparative genomics reconstruction; positions are relative to the first gene's start codon
Biological process: Multidrug resistance; Multidrug efflux
Regulator family: GntR/Others
Regulator locus tag: ABC3132
Regulog: YhcF2 - Bacillales

Regulated operons:
- BH2649-ABC3131-yhcF2-BH2648-BH2649-BH2650. Sites: CTGTATCAAGCATATAGTACAC at -75 (score 5.2); ATGTATGAATCACTTAATACAT at -43 (score 6.1). Genes: BH2649 (ABC3130): ABC-type multidrug transport system, permease component; ABC3131: hypothetical protein; yhcF2 (ABC3132): Transcriptional regulator, GntR family; BH2648 (ABC3133): ABC-type multidrug transport system, ATPase component; BH2649 (ABC3134): ABC-type multidrug transport system, permease component; BH2650 (ABC3135): hypothetical protein.
